EC 3.4.22.15: cathepsin L (BRENDA) (part 8 of 22)

Inhibitors (-) (continued):
- antipain; Cyprinus carpio, Oryctolagus cuniculus, Oncorhynchus keta, Patiria pectinifera [Aranishi 1997, Okitani 1980, Yamashita 1990, Lee 2012]
- antipain (1 mM, complete loss of activity); Apostichopus japonicus [Zhu 2008a]
- antipain (97.26% inhibition at 0.1 mM); Misgurnus mizolepis [Ahn 2010]
- Aprotinin (55.22% inhibition at 0.1 mM); Misgurnus mizolepis [Ahn 2010]
- azepanone; Homo sapiens [Marquis 2005]
- Azodicarboxylic acid alpha-morpholide; Rattus norvegicus [Kirschke 1977]
- benzamidine (17% inhibition at 5 mM); Haliotis discus hannai [Shen 2015]
- benzofuran-2-carboxylic acid ((S)-1-[3-oxo-1-(pyridine-2-sulfonyl)azepan-4-ylcarbamoyl]-2-naphthylen-2-yl)amide; Homo sapiens [Marquis 2005]
- benzofuran-2-carboxylic acid ((S)-1-[3-oxo-1-(pyridine-2-sulfonyl)azepan-4-ylcarbamoyl]-2-phenyl-ethyl)amide; Homo sapiens [Marquis 2005]
- benzophenone thiosemicarbazone; Homo sapiens [Parker 2015]
- benzoylbenzophenone thiosemicarbazone (molecular docking in the active site); Homo sapiens [Parker 2015]
- benzyl 1-cyano-3-pyrrolidinylcarbamate (IC50: 0.000054 mM); Homo sapiens [Falgueyret 2001]
- benzyl [(2S)-1-[[(2S)-1,6-diamino-1-oxohexan-2-yl]amino]-1-oxo-3-(1,1':4',1''-terphenyl-4-yl)propan-2-yl]carbamate; Homo sapiens [Torkar 2013]
- benzyl [(2S)-1-[[(2S)-1,6-diamino-1-oxohexan-2-yl]amino]-3-(2'-methylbiphenyl-4-yl)-1-oxopropan-2-yl]carbamate; Homo sapiens [Torkar 2013]
- benzyl [(2S)-1-[[(2S)-1,6-diamino-1-oxohexan-2-yl]amino]-3-(3'-methylbiphenyl-4-yl)-1-oxopropan-2-yl]carbamate; Homo sapiens [Torkar 2013]
- benzyl [(2S)-1-[[(2S)-1,6-diamino-1-oxohexan-2-yl]amino]-3-(4'-methylbiphenyl-4-yl)-1-oxopropan-2-yl]carbamate; Homo sapiens [Torkar 2013]
- benzyl [(2S)-3-(3'-aminobiphenyl-4-yl)-1-[[(2S)-1,6-diamino-1-oxohexan-2-yl]amino]-1-oxopropan-2-yl]carbamate; Homo sapiens [Torkar 2013]
- benzyl [(2S)-3-(3'-chlorobiphenyl-4-yl)-1-[[(2S)-1,6-diamino-1-oxohexan-2-yl]amino]-1-oxopropan-2-yl]carbamate; Homo sapiens [Torkar 2013]
- benzyl [(2S)-3-(biphenyl-4-yl)-1-[[(2S)-1,6-diamino-1-oxohexan-2-yl]amino]-1-oxopropan-2-yl]carbamate; Homo sapiens [Torkar 2013]
- benzyloxycarbonyl-FF-fluoromethylketone (cathepsin L-specific inhibitor); Mus musculus [Shimada 2010]
- benzyloxycarbonyl-iodophenylalanine-Ala-CHN2; Homo sapiens [Crawford 1988]
- benzyloxycarbonyl-iodotyrosine-Ala-CHN2; Homo sapiens [Crawford 1988]
- benzyloxycarbonyl-L-Phe-L-Phe-fluoromethylketone; Homo sapiens, Mus musculus [Konjar 2010, Puchi 2010]
- benzyloxycarbonyl-L-Phe-L-Phe-fluoromethylketone (irreversible and selective inhibitor of cathepsin L); Homo sapiens [Lankelma 2010]
- benzyloxycarbonyl-Leu-homophenylalanine-CHN2; Homo sapiens [Crawford 1988]
- benzyloxycarbonyl-Leu-Leu-Phe-CHN2; Homo sapiens [Crawford 1988]
- benzyloxycarbonyl-Leu-Leu-Tyr-CHN2; Homo sapiens [Crawford 1988]
- benzyloxycarbonyl-Leu-Met-CHN2; Homo sapiens [Crawford 1988]
- benzyloxycarbonyl-Leu-Trp-CHN2; Homo sapiens [Crawford 1988]
- benzyloxycarbonyl-Leu-Tyr-CHN2; Homo sapiens [Crawford 1988]
- benzyloxycarbonyl-leucyl-leucyl-leucinal; Rattus norvegicus [Ito 2009]
- Benzyloxycarbonyl-Phe-Ala-CHN2; Homo sapiens [Crawford 1988]
- benzyloxycarbonyl-Phe-Ala-CNH2; Rattus norvegicus, Homo sapiens, Oryctolagus cuniculus, Schistosoma japonicum [Marks 1987, Recklies 1985, Mason 1985, Mason 1984, Day 1995]
- benzyloxycarbonyl-Phe-Arg-diazomethyl ketone (more than 99% inhibition at 0.1 mM); Trypanosoma brucei [Steverding 2012]
- benzyloxycarbonyl-Phe-Phe fluoromethylketone (cell-permeable irreversible cathepsin inhibitor); Homo sapiens [See 2009]
- Benzyloxycarbonyl-Phe-Phe-CHN2; Oryctolagus cuniculus, Homo sapiens, Cavia porcellus, Rattus norvegicus, Gallus gallus, Bos taurus, Ovis aries, Papio ursinus, Schistosoma japonicum [Maciewicz 1988a, Crawford 1988, McDonald 1988, Marks 1987, Dufour 1987, Mason 1986a, Maciewicz 1985, Recklies 1985, Mason 1985, Mason 1984, Coetzer 1995, Day 1995, Pike 1992]
- benzyloxycarbonyl-Phe-Phe-fluoromethyl ketone; Homo sapiens [Sever 2007]
- benzyloxycarbonyl-Phe-Phe-fluoromethylketone; Rattus norvegicus [Wang 2013]
- benzyloxycarbonyl-Phe-Tyr-(tert-butyl)-diazomethylketone; Homo sapiens [Martinez 2010, Shah 2010]
- benzyloxycarbonyl-Phe-Tyr-(tert-butyl)-diazomethylketone (irreversible cathepsin L inhibitor); Homo sapiens [Hsu 2009]
- benzyloxycarbonyl-Phe-Tyr-CHO; Homo sapiens, feline calicivirus, Murine norovirus 1, Porcine enteric sapovirus [Klose 2010, Shivanna 2014]
- benzyloxycarbonyl-Phe-X-CHN2; Rattus norvegicus [Kirschke 1988]
- benzyloxycarbonyl-PheTyr-[tert-butyl]-diazomethylketone (specific inhibitor); Mus musculus [Zeeuwen 2010]
- benzyloxycarbonyl-Tyr-Ala-CHN2; Homo sapiens [Crawford 1988]
- bestatin (weak inhibition); Cricetulus griseus [Luo 2019]
- biphenyl-4-yl-acetylasparagine-D-Arg-Phe-Phe-NH2; Homo sapiens [Chowdhury 2002]
- biphenyl-4-yl-acetylcysteine-D-Arg-Abu-N-(2-phenylethyl)amide; Homo sapiens [Chowdhury 2002]
- biphenyl-4-yl-acetylcysteine-D-Arg-Arg-N-(2-phenylethyl)amide; Homo sapiens [Chowdhury 2002]
- biphenyl-4-yl-acetylcysteine-D-Arg-N-(2-phenylethyl)amide; Homo sapiens [Chowdhury 2002]
- biphenyl-4-yl-acetylcysteine-D-Arg-Phe-N-(2-phenylethyl)amide; Homo sapiens [Chowdhury 2002]
- biphenyl-4-yl-acetylcysteine-D-Arg-Phe-Phe-NH2; Homo sapiens [Chowdhury 2002]
- biphenyl-4-yl-acetylcysteine-D-Arg-Trp-N-(2-phenylethyl)amide; Homo sapiens [Chowdhury 2002]
- biphenyl-4-yl-acetylcysteine-D-Arg-Tyr-N-(2-phenylethyl)amide; Homo sapiens [Chowdhury 2002]
- biphenyl-4-yl-acetylmethylcysteine-D-Arg-Leu-N-(2-phenylethyl)amide; Homo sapiens [Chowdhury 2002]
- biphenyl-4-yl-acetylmethylcysteine-D-Arg-Met-N-(2-phenylethyl)amide; Homo sapiens [Chowdhury 2002]
- biphenyl-4-yl-acetylmethylcysteine-D-Arg-Phe-N-(2-phenylethyl)amide (the inhibitor shows a 310fold and 210fold selectivity for cathepsin L over cathepsin K and B, respectively); Homo sapiens [Chowdhury 2002]
- biphenyl-4-yl-acetylmethylcysteine-D-Arg-Phe-N-(3-phenylpropyl)amide; Homo sapiens [Chowdhury 2002]
- biphenyl-4-yl-acetylmethylcysteine-D-Arg-Phe-N-(benzyl)amide; Homo sapiens [Chowdhury 2002]
- biphenyl-4-yl-acetylmethylcysteine-D-Arg-Phe-Phe-NH2; Homo sapiens [Chowdhury 2002]
- biphenyl-4-yl-acetylmethylcysteine-D-Orn-Phe-N-(2-phenylethyl)amide; Homo sapiens [Chowdhury 2002]
- biphenyl-4-yl-acetylmethylcysteine-Gly-Phe-Phe-NH2; Homo sapiens [Chowdhury 2002]
- biphenyl-4-yl-acetylnorvaline-D-Arg-Phe-N-(2-phenylethyl)amide; Homo sapiens [Chowdhury 2002]
- biphenyl-4-yl-acetylserine-D-Arg-Phe-Phe-NH2; Homo sapiens [Chowdhury 2002]
- biphenylacetyl-(N6-biphenylacetyl)-Lys-D-Arg-Tyr-N-phenylethyl; Homo sapiens [Shenoy 2009]
- biphenylacetyl-(N6-biphenylacetyl)Lys-D-Arg-Phe-N-phenylethyl; Homo sapiens [Shenoy 2009]
- biphenylacetyl-MCys-D-Arg-Phe-N-phenylethyl; Homo sapiens [Shenoy 2009]
- bis[2-(4-aminophenyl)-1H-benzimidazol-5-yl]methanone; Homo sapiens, Trypanosoma brucei brucei [Jefferson 2016]
- bis[2-(4-aminophenyl)-1H-benzimidazol-5-yl]methanone (the compound shows significant inhibitory activity against rhodesain, but displays poor antitrypanosomal activity at 0.020 mM); Trypanosoma brucei rhodesiense [Jefferson 2016]
- CA-074 (i.e. N-(L-3-trans-propylcarbamoyl-oxirane-2-carbonyl)-L-isoleucyl-L-proline, about 25% residual activity at 0.02 mM; i.e. N-(L-3-trans-propylcarbamoyl-oxirane-2-carbonyl)-L-isoleucyl-L-proline, about 75% residual activity at 0.02 mM); Triatoma brasiliensis [Waniek 2012]
- CA-074Me; Homo sapiens, Rattus norvegicus, Mus musculus [Yoshii 2009, Savalas 2011]
- CA-074Me (0.01 mM); Mus musculus [Pager 2006]
- CA-074Me (cathepsin L activity is suppressed by 0.04 mM CA-074Me in NIH-3T3 cells); Mus musculus [Yoshii 2009]
- CA-074Me (in cells transfected with Nipah virus fusion protein, treatment with inhibitor CA-074ME almost completely prevents proteolytic processing of F0 into F1 and F2); Chlorocebus aethiops [Diederich 2008]
- Ca2+ (51% residual activity at 1 mM); Hypophthalmichthys molitrix [Liu 2006b]
- CAA0225 (i.e. (2S,3S)-oxirane-2,3-dicarboxylic acid 2-[((S)-1-benzylcarbamoyl-2-phenyl-ethyl)-amide]3-[[2-(4-hydroxy-phenyl)-ethyl]-amide], a cathepsin L-specific inhibitor); Homo sapiens [Ueno 2009]
- calpeptin (0.01 mM); Mus musculus [Pager 2006]
- cathepsin K propeptide; Homo sapiens [Guay 2000]
- cathepsin L inhibitor 1; Homo sapiens [Beavers 2008]
- cathepsin L inhibitor I (0.05 mM); Mus musculus [Pager 2006]
- cathepsin L inhibitor III (0.01 mM); Mus musculus [Pager 2006]
- cathepsin L propeptide; Homo sapiens [Guay 2000]
- cathepsin S propeptide; Homo sapiens [Guay 2000]
- CdCl2; Cyprinus carpio [Aranishi 1997]
- chagasin; Homo sapiens [dos Reis 2008]
- chagasin mutant delta T31-T32; Homo sapiens [dos Reis 2008]
- chagasin mutant P30A; Homo sapiens [dos Reis 2008]
- chagasin mutant T31A; Homo sapiens [dos Reis 2008]
- chagasin mutant T31A/T32A; Homo sapiens [dos Reis 2008]
- chagasin mutant T31S; Homo sapiens [dos Reis 2008]
- chagasin mutant T31V; Homo sapiens [dos Reis 2008]
- chagasin mutant T31Y; Homo sapiens [dos Reis 2008]
- chagasin mutant T32A; Homo sapiens [dos Reis 2008]
- chagasin mutant T32S; Homo sapiens [dos Reis 2008]
- chagasin mutant T32V; Homo sapiens [dos Reis 2008]
- chagasin mutant T32Y; Homo sapiens [dos Reis 2008]
- chagasin mutant W93A; Homo sapiens [dos Reis 2008]
- Chloroquine (chloroquine inhibits the infection with live Nipah virus and Hendra virus at a concentration of 1 microM in vitro. The mechanism for the antiviral action likely is the inhibition of cathepsin L, which is essential for the processing of the viral fusion glycoprotein and the maturation of newly budding virions); Homo sapiens [Porotto 2009]
- chymostatin; Cyprinus carpio, Oncorhynchus keta, Patiria pectinifera [Aranishi 1997, Yamashita 1990, Lee 2012]
- chymostatin (21.29% inhibition at 0.1 mM); Misgurnus mizolepis [Ahn 2010]
- chymostatin (32.24% residual activity at 0.2 mM); Dosidicus gigas [Cardenas-Lopez 2009]
- chymostatin (93% inhibition at 5 mM); Decapterus maruadsi [Zhong 2012]
- chymostatin (95% inhibition at 0.1 mM); Haliotis discus hannai [Shen 2015]
- CID 16725315 (2% inhibition at 0.025 mM); Homo sapiens [Shah 2010]
- CID 23631927 (38% inhibition at 0.025 mM, sub-nanomolar slow-binding, reversible inhibitor of human cathepsin L with cathepsin L/B selectivity of above 700fold that blocks SARS-CoV and Ebola pseudotype virus entry in human cells); Homo sapiens [Shah 2010]
- CLICK148; Homo sapiens [Laurent-Matha 2006]
- CLIK-148; Homo sapiens [Beavers 2008, Lankelma 2010]
- CLIK-148 (cathepsin L-specific inhibitor); Homo sapiens [BRENDA reference 755110]
- CLIK-148 (specific cathepsin L inhibitor); Mus musculus [Beinfeld 2009]
- CLIK-148 (specific inhibitor of cathepsin L); Mus musculus [Hook 2012]
- CLIK-148 (treatment of AtT-20 cells results in reduced production of adrenocorticotropic hormone and accumulation of proopiomelanocortin); Mus musculus [Funkelstein 2008]
- CLIK-181 (cathepsin L-specific inhibitor); Homo sapiens [BRENDA reference 755110]
- CLIK148 (0.1 mM); Helicoverpa armigera [Liu 2006a]
- CLIK148 (cathepsin L-specific inhibitor); Homo sapiens, Rattus norvegicus, Helicoverpa armigera [Yoshii 2009, Yang 2017]
- CLIK148 (cathepsin L-specific inhibitor, CLIK148 attenuates Eco-MLV infection in NIH3T3 cells); Mus musculus [Yoshii 2009]
- CLIK148 (complete inhibition at 0.01 mM); Homo sapiens [Yang 2007]
- CLIK195 (complete inhibition at 0.01 mM); Homo sapiens [Yang 2007]
- Co2+ (58.88% residual activity at 5 mM); Patiria pectinifera [Lee 2012]
- Co2+ (8.01% residual activity at 5 mM); Misgurnus mizolepis [Ahn 2010]
- Co2+ (complete inhibition at 1 mM); Hypophthalmichthys molitrix [Liu 2006b]
- CoCl2 (partial); Cyprinus carpio [Aranishi 1997]
- Cu2+ (1 mM, 19% residual activity); Apostichopus japonicus [Zhu 2008a]
- Cu2+ (complete inhibition at 1 mM); Hypophthalmichthys molitrix [Liu 2006b]
- Cu2+ (complete inhibition at 5 mM); Misgurnus mizolepis [Ahn 2010]
- CuCl2; Cyprinus carpio, Paramecium tetraurelia [Aranishi 1997, V÷lkel 1996]
- Cys; Oryctolagus cuniculus, Oncorhynchus keta [Maciewicz 1988a, Yamashita 1990]
- cystatin; Oryctolagus cuniculus, Paramecium tetraurelia [Maciewicz 1988a, V÷lkel 1996]
- cystatin (from chicken, activity with benzyloxycarbonyl-Phe-Arg-7-amido-4-methylcoumarin); Homo sapiens [Desmazes 2001]
- cystatin (important role of Gly4 in the binding to the enzyme); Ovis aries [Estrada 1998]
- cystatin A; Spodoptera frugiperda, Homo sapiens [Johnson 2005, Cheng 2006]
- cystatin alpha (0.05 mg/ml); Rattus norvegicus [Ohshita 2006]
- cystatin B; Spodoptera frugiperda, Homo sapiens [Johnson 2005, Cheng 2006, Pietra 2014]
- cystatin B (cystatin B (stefin B) plays an important role in regulating the proteolytic activity of cathepsin L in the nucleus by protecting the CUX1 transcription factor and probably other substrates from proteolytic cleavage by cathepsin L); Homo sapiens [Ceru 2010]
- cystatin C; Homo sapiens, Sus scrofa [Cheng 2006, Song 2010]
- cystatin D; Spodoptera frugiperda, Homo sapiens [Johnson 2005, Cheng 2006]
- cystatin E/M; Spodoptera frugiperda [Johnson 2005]
- cystatin F; Spodoptera frugiperda, Homo sapiens [Johnson 2005, Cheng 2006]
- cystatin M/E; Homo sapiens [Cheng 2006]
- cystatin SA; Spodoptera frugiperda [Johnson 2005]
- cystatin SN; Spodoptera frugiperda [Johnson 2005]
- diazinedicarboxylic acid bisdimethylamide; Rattus norvegicus [Kirschke 1977]
- diazomethanes (irreversible inhibition of hydrolysis of leucine enkephalin); Rattus norvegicus [Marks 1987]
- diethyl-cyanamide (IC50 is above 0.1 mM); Homo sapiens [Falgueyret 2001]
- dithiothreitol; Papio ursinus [Coetzer 1995]
- E-64; Homo sapiens, Mus musculus, Patiria pectinifera [Chowdhury 2008, Yang 2007, Fairhead 2008b, Lecaille 2007, Fortenberry 2010, Ceru 2010, Savalas 2011, Hook 2012, Lee 2012]
- E-64 (0.01 mM); Mus musculus [Pager 2006]
- E-64 (98% inhibition at 0.01 mM); Haliotis discus hannai [Shen 2015]
- E-64 (99.7% inhibition at 0.01 mM); Trypanosoma theileri [Rodrigues 2010]
- E-64 (a broad-spectrum cysteine peptidase inhibitor); Homo sapiens [Tamhane 2016]
- E-64 (a pan cysteine cathepsin inhibitor); Homo sapiens [Dana 2019]
- E-64 (activity with benzyloxycarbonyl-Phe-Arg-7-amido-4-methylcoumarin); Homo sapiens [Desmazes 2001]
- E-64 (almost complete inhibition at 0.01 mM); Decapterus maruadsi [Zhong 2012]
- E-64 (broad-spectrum cathepsin inhibitor, cathepsin L irreversible binding); Homo sapiens [Lankelma 2010]
- E-64 (complete inhibition); Clonorchis sinensis [Ma 2019]
- E-64 (complete inhibition at 0.1 mM); Hypophthalmichthys molitrix [Liu 2006b]
- E-64 (i.e. 1-[N-[(L-3-trans-carboxyoxirane-2-carbonyl)-L-leucyl]amino]-4-guanidinobutane); Homo sapiens [Ramalho 2014]
- E-64 (i.e. L-trans-epoxy-succinyl-leucylamido-(4-guanidino)-butane); Priacanthus macracanthus [Hu 2010]
- E-64 (i.e. L-trans-epoxysuccinyl-leucylamide-(4-guanido)-butane, 24.76% residual activity at 1 mg/ml); Dosidicus gigas [Cardenas-Lopez 2009]
- E-64 (i.e. trans-epoxysuccinyl-L-leucylamido-(4-guanidino)butane; i.e. trans-epoxysuccinyl-L-leucylamido-(4-guanidino)butane); Triatoma brasiliensis [Waniek 2012]
- E-64 (i.e. transepoxysuccinyl-L-leucyl-amido(4-guanidino) butane, 60.1% inhibition at 0.5 mM); Misgurnus mizolepis [Ahn 2010]
- E-64 (irreversible inhibitor); Homo sapiens [Novinec 2007]
- E-64 2 mM; Meloidogyne incognita [Shingles 2007]
- E-64 strong inhibition; Taenia solium [Leon-Janampa 2019]
- E-64d; Homo sapiens, Mus musculus [Konjar 2010, Puchi 2010]
- E-64d (in cells transfected with Nipah virus fusion protein, treatment with inhibitor E-64d almost completely prevents proteolytic processing of F0 into F1 and F2); Chlorocebus aethiops [Diederich 2008]
- E64 (0.1 mM, complete inhibition); Clostridioides difficile [Janoir 2007]
- E64 (inhibition of gelatinolytic activity); Homo sapiens [BRENDA reference 755110]
- E64 (strong inhibition); Cricetulus griseus [Luo 2019]
- E64d; Helicoverpa armigera [Yang 2017]
- EDTA (10.81% inhibition at 0.1 mM); Misgurnus mizolepis [Ahn 2010]
- EDTA (5 mM, 81% residual activity); Clostridioides difficile [Janoir 2007]
- EDTA (98% residual activity at 2 mM); Hypophthalmichthys molitrix [Liu 2006b]

References:
[Maciewicz 1988a] Maciewicz, R.A.; Etherington, D.J. A comparison of four cathepsins (B, L, N and S) with collagenolytic activity from rabbit spleen (1988), Biochem. J., 256, 433-440.
[Crawford 1988] Crawford, C.; Mason, R.W.; Wikstrom, P.; Shaw, E. The design of peptidyldiazomethane inhibitors to distinguish between the cysteine proteinases calpain II, cathepsin L and cathepsin B (1988), Biochem. J., 253, 751-758.
[McDonald 1988] McDonald, J.K.; Kadkhodayan, S. Cathepsin L: a latent proteinase in guinea pig sperm (1988), Biochem. Biophys. Res. Commun., 151, 827-835.
[Kirschke 1988] Kirschke, H.; Wikstrom, P.; Shaw, E. Active center differences between cathepsins L and B: the S1 binding region (1988), FEBS Lett., 228, 128-130.
[Marks 1987] Marks, N.; Berg, M.J. Rat brain cathepsin L: characterization and differentiation from cathepsin B utilizing opioid peptides (1987), Arch. Biochem. Biophys., 259, 131-143.
[Dufour 1987] Dufour, E.; Obled, A.; Valin, C.; Bechet, D.; Ribadeau-Dumas, B.; Huet, J.C. Purification and amino acid sequence of chicken liver cathepsin L (1987), Biochemistry, 26, 5689-5695.
[Mason 1986a] Mason, R.W. Species variants of cathepsin L and their immunological identification (1986), Biochem. J., 240, 285-288.
[Maciewicz 1985] Maciewicz, R.A.; Etherington, D.J. Separation of cathepsins B, L, N and S from rabbit spleen (1985), Biochem. Soc. Trans., 13, 1169-1170.
[Recklies 1985] Recklies, A.D.; Mort, J.S. Rat mammary gland in culture secretes a stable high molecular weight form of cathepsin L (1985), Biochem. Biophys. Res. Commun., 131, 402-407.
[Mason 1985] Mason, R.W.; Green, G.D.J.; Barrett, A.J. Human liver cathepsin L (1985), Biochem. J., 226, 233-241.
[Mason 1984] Mason, R.W.; Taylor, M.A.J.; Etherington, D.J. The purification and properties of cathepsin L from rabbit liver (1984), Biochem. J., 217, 209-217.
[Aranishi 1997] Aranishi, F.; Ogata, H.; Hara, K.; Osatomi, K.; Ishihara, T.M. Purification and characterization of cathepsin L from hepatopancreas of carp Cyprinus carpio (1997), Comp. Biochem. Physiol. B, 118, 531-537.
[Okitani 1980] Okitani, A.; Matsukura, U.; Kato, H.; Fujimaki, M. Purification and some properties of a myofibrillar protein-degrading protease, cathepsin L, from rabbit skeletal muscle (1980), J. Biochem., 87, 1133-1143.
[Kirschke 1977] Kirschke, H.; Langner, J.; Wiederanders, B.; Ansorge, S.; Bohley, P. Cathepsin L. A new proteinase from rat-liver lysosomes (1977), Eur. J. Biochem., 74, 293-301.
[Coetzer 1995] Coetzer, T.H.T.; Dennehy, K.M.; Pike, R.N.; Dennison, C. Baboon (Papio ursinus) cathepsin L: purification, characterization and comparison with human and sheep cathepsin L (1995), Comp. Biochem. Physiol. B, 112, 429-439.
[V÷lkel 1996] V÷lkel, H.; Kurz, U.; Linder, J.; Klumpp, S.; Gnau, V.; Jung, G.; Schultz, J.E. Cathepsin L is an intracellular and extracellular protease in Paramecium tetraurelia. Purification, cloning, sequencing and specific inhibition by its expressed propeptide (1996), Eur. J. Biochem., 238, 198-206.
[Day 1995] Day, S.R.; Dalton, J.P.; Clough, K.A.; Leonardo, L.; Tiu, W.U.; Brindley, P.J. Characterization and cloning of the cathepsin L proteinase of Schistosoma japonicum (1995), Biochem. Biophys. Res. Commun., 217, 1-9.
[Yamashita 1990] Yamashita, M.; Konagaya, S. Purification and characterization of cathepsin I from the white muscle of chum salmon, Oncorhynchus keta (1990), Comp. Biochem. Physiol. B, 96, 247-252.
[Estrada 1998] Estrada, S.; Nycander, M.; Hill, N.J.; Craven, C.J.; Waltho, J.P.; Bj÷rk, I. The role of Gly-4 of human cystatin A (stefin A) in the binding of target proteinases. Characterization by kinetic and equilibrium methods of the interactions of cystatin A Gly-4 mutants with papain, cathepsin B, and cathepsin L (1998), Biochemistry, 37, 7551-7560.
[Pike 1992] Pike, R.N.; Coetzer, T.H.T.; Dennison, C. Proteolytic active complexes of cathepsin L and a cysteine proteinase inhibitor. Purification and demonstration of their formation in vitro (1992), Arch. Biochem. Biophys., 294, 623-629.
[Guay 2000] Guay, J.; Falgueyret, J.P.; Ducret, A.; Percival, M.D.; Mancini, J.A. Potency and selectivity of inhibition of cathepsin K, L and S by their respective propeptides (2000), Eur. J. Biochem., 267, 6311-6318.
[Desmazes 2001] Desmazes, C.; Gauthier, F.; Lalmanach, G. Cathepsin L, but not cathepsin B, is a potential kininogenase (2001), Biol. Chem., 382, 811-815.
[Falgueyret 2001] Falgueyret, J.P.; Oballa, R.M.; Okamoto, O.; Wesolowski, G.; Aubin, Y.; Rydzewski, R.M.; Prasit, P.; Riendeau, D.; Rodan, S.B.; Percival, M.D. Novel, nonpeptidic cyanamides as potent and reversible inhibitors of human cathepsins K and L (2001), J. Med. Chem., 44, 94-104.
[Chowdhury 2002] Chowdhury, S.F.; Sivaraman, J.; Wang, J.; Devanathan, G.; Lachance, P.; Qi, H.; Menard, R.; Lefebvre, J.; Konishi, Y.; Cygler, M.; Sulea, T.; Purisima, E.O. Design of noncovalent inhibitors of human cathepsin L. From the 96-residue proregion to optimized tripeptides (2002), J. Med. Chem., 45, 5321-5329.
[Johnson 2005] Johnson, G.D.; Jiang, W. Characterization of cathepsin L secreted by Sf21 insect cells (2005), Arch. Biochem. Biophys., 444, 7-14.
[Laurent-Matha 2006] Laurent-Matha, V.; Derocq, D.; Prebois, C.; Katunuma, N.; Liaudet-Coopman, E. Processing of human cathepsin D is independent of its catalytic function and auto-activation: involvement of cathepsins L and B (2006), J. Biochem., 139, 363-371.
[Cheng 2006] Cheng, T.; Hitomi, K.; van Vlijmen-Willems, I.M.; de Jongh, G.J.; Yamamoto, K.; Nishi, K.; Watts, C.; Reinheckel, T.; Schalkwijk, J.; Zeeuwen, P.L. Cystatin M/E is a high affinity inhibitor of cathepsin V and cathepsin L by a reactive site that is distinct from the legumain-binding site. A novel clue for the role of cystatin M/E in epidermal cornification (2006), J. Biol. Chem., 281, 15893-15899.
[Marquis 2005] Marquis, R.W.; James, I.; Zeng, J.; Trout, R.E.; Thompson, S.; Rahman, A.; Yamashita, D.S.; Xie, R.; Ru, Y.; Gress, C.J.; Blake, S.; Lark, M.A.; Hwang, S.M.; Tomaszek, T.; Offen, P.; Head, M.S.; Cummings, M.D.; Veber, D.F. Azepanone-based inhibitors of human cathepsin L (2005), J. Med. Chem., 48, 6870-6878.
[Ohshita 2006] Ohshita, T.; Hiroi, Y. Cathepsin L plays an important role in the lysosomal degradation of L-lactate dehydrogenase (2006), Biosci. Biotechnol. Biochem., 70, 2254-2261.
[Shingles 2007] Shingles, J.; Lilley, C.J.; Atkinson, H.J.; Urwin, P.E. Meloidogyne incognita: molecular and biochemical characterisation of a cathepsin L cysteine proteinase and the effect on parasitism following RNAi (2007), Exp. Parasitol., 115, 114-120.
[Liu 2006a] Liu, J.; Shi, G.P.; Zhang, W.Q.; Zhang, G.R.; Xu, W.H. Cathepsin L function in insect moulting: molecular cloning and functional analysis in cotton bollworm, Helicoverpa armigera (2006), Insect Mol. Biol., 15, 823-834.
[Liu 2006b] Liu, H.; Yin, L.; Zhang, N.; Li, S.; Ma, C. Purification and characterization of cathepsin L from the muscle of silver carp (Hypophthalmichthys molitrix) (2006), J. Agric. Food Chem., 54, 9584-9591.
[Novinec 2007] Novinec, M.; Grass, R.N.; Stark, W.J.; Turk, V.; Baici, A.; Lenarcic, B. Interaction between human cathepsins K, L, and S and elastins: mechanism of elastinolysis and inhibition by macromolecular inhibitors (2007), J. Biol. Chem., 282, 7893-7902.
[Sever 2007] Sever, S.; Altintas, M.M.; Nankoe, S.R.; Moeller, C.C.; Ko, D.; Wei, C.; Henderson, J.; del Re, E.C.; Hsing, L.; Erickson, A.; Cohen, C.D.; Kretzler, M.; Kerjaschki, D.; Rudensky, A.; Nikolic, B.; Reiser, J. Proteolytic processing of dynamin by cytoplasmic cathepsin L is a mechanism for proteinuric kidney disease (2007), J. Clin. Invest., 117, 2095-2104.
[Chowdhury 2008] Chowdhury, S.F.; Joseph, L.; Kumar, S.; Tulsidas, S.R.; Bhat, S.; Ziomek, E.; Menard, R.; Sivaraman, J.; Purisima, E.O. Exploring inhibitor binding at the S subsites of cathepsin L (2008), J. Med. Chem., 51, 1361-1368.
[Funkelstein 2008] Funkelstein, L.; Toneff, T.; Hwang, S.R.; Reinheckel, T.; Peters, C.; Hook, V. Cathepsin L participates in the production of neuropeptide Y in secretory vesicles, demonstrated by protease gene knockout and expression (2008), J. Neurochem., 106, 384-391.
[Yang 2007] Yang, M.; Zhang, Y.; Pan, J.; Sun, J.; Liu, J.; Libby, P.; Sukhova, G.K.; Doria, A.; Katunuma, N.; Peroni, O.D.; Guerre-Millo, M.; Kahn, B.B.; Clement, K.; Shi, G.P. Cathepsin L activity controls adipogenesis and glucose tolerance (2007), Nat. Cell Biol., 9, 970-977.
[Fairhead 2008b] Fairhead, M.; van der Walle, C.F. The heavy-light chain loop of human cathepsin-L modulates its activity and stability (2008), Protein Pept. Lett., 15, 47-53.
[Lecaille 2007] Lecaille, F.; Chowdhury, S.; Purisima, E.; Broemme, D.; Lalmanach, G. The S2 subsites of cathepsins K and L and their contribution to collagen degradation (2007), Protein Sci., 16, 662-670.
[Pager 2006] Pager, C.T.; Craft, W.W.; Patch, J.; Dutch, R.E. A mature and fusogenic form of the Nipah virus fusion protein requires proteolytic processing by cathepsin L (2006), Virology, 346, 251-257.
[Zhu 2008a] Zhu, B.W.; Zhao, L.L.; Sun, L.M.; Li, D.M.; Murata, Y.; Yu, L.; Zhang, L. Purification and characterization of a cathepsin L-like enzyme from the body wall of the sea cucumber Stichopus japonicus (2008), Biosci. Biotechnol. Biochem., 72, 1430-1437.
[dos Reis 2008] dos Reis, F.C.; Smith, B.O.; Santos, C.C.; Costa, T.F.; Scharfstein, J.; Coombs, G.H.; Mottram, J.C.; Lima, A.P. The role of conserved residues of chagasin in the inhibition of cysteine peptidases (2008), FEBS Lett., 582, 485-490.
[Beavers 2008] Beavers, M.P.; Myers, M.C.; Shah, P.P.; Purvis, J.E.; Diamond, S.L.; Cooperman, B.S.; Huryn, D.M.; Smith, A.B. Molecular docking of cathepsin L inhibitors in the binding site of papain (2008), J. Chem. Inf. Model., 48, 1464-1472.
[Ito 2009] Ito, H.; Watanabe, M.; Kim, Y.T.; Takahashi, K. Inhibition of rat liver cathepsins B and L by the peptide aldehyde benzyloxycarbonyl-leucyl-leucyl-leucinal and its analogues (2009), J. Enzyme Inhib. Med. Chem., 24, 279-286.
[Porotto 2009] Porotto, M.; Orefice, G.; Yokoyama, C.; Mungall, B.; Realubit, R.; Sganga, M.; Aljofan, M.; Whitt, M.; Glickman, F.; Moscona, A. Simulating henipavirus multicycle replication in a screening assay leads to identification of a promising candidate for therapy (2009), J. Virol., 83, 5148-5155.
[Diederich 2008] Diederich, S.; Thiel, L.; Maisner, A. Role of endocytosis and cathepsin-mediated activation in Nipah virus entry (2008), Virology, 375, 391-400.
[Song 2010] Song, G.; Bailey, D.W.; Dunlap, K.A.; Burghardt, R.C.; Spencer, T.E.; Bazer, F.W.; Johnson, G.A. Cathepsin B, cathepsin L, and cystatin C in the porcine uterus and placenta: potential roles in endometrial/placental remodeling and in fluid-phase transport of proteins secreted by uterine epithelia across placental areolae (2010), Biol. Reprod., 82, 854-864.
[See 2009] See, V.; Free, P.; Cesbron, Y.; Nativo, P.; Shaheen, U.; Rigden, D.J.; Spiller, D.G.; Fernig, D.G.; White, M.R.; Prior, I.A.; Brust, M.; Lounis, B.; Levy, R. Cathepsin L digestion of nanobioconjugates upon endocytosis (2009), ACS Nano, 3, 2461-2468.
[Shimada 2010] Shimada, N.; Ohno-Matsui, K.; Iseki, S.; Koike, M.; Uchiyama, Y.; Wang, J.; Yoshida, T.; Sato, T.; Peters, C.; Mochizuki, M.; Morita, I. Cathepsin L in bone marrow-derived cells is required for retinal and choroidal neovascularization (2010), Am. J. Pathol., 176, 2571-2580.
[Ahn 2010] Ahn, S.J.; Sung, J.H.; Kim, N.Y.; Lee, A.R.; Jeon, S.J.; Lee, J.S.; Kim, J.K.; Chung, J.K.; Lee, H.H. Molecular cloning, expression, and characterization of cathepsin L from mud loach (Misgurnus mizolepis) (2010), Appl. Biochem. Biotechnol., 162, 1858-1871.
[Hsu 2009] Hsu, K.F.; Wu, C.L.; Huang, S.C.; Wu, C.M.; Hsiao, J.R.; Yo, Y.T.; Chen, Y.H.; Shiau, A.L.; Chou, C.Y. Cathepsin L mediates resveratrol-induced autophagy and apoptotic cell death in cervical cancer cells (2009), Autophagy, 5, 451-460.
[Ueno 2009] Ueno, T.; Takahashi, K. A cathepsin L-specific inhibitor preferentially inhibits degradation of autophagosomal LC3 and GABARAP in HeLa and Huh-7 cells (2009), Autophagy, 5, 878-879.
[Fortenberry 2010] Fortenberry, Y.M.; Brandal, S.; Bialas, R.C.; Church, F.C. Protein C inhibitor regulates both cathepsin L activity and cell-mediated tumor cell migration (2010), Biochim. Biophys. Acta, 1800, 580-590.
[Martinez 2010] Martinez, O.; Johnson, J.; Manicassamy, B.; Rong, L.; Olinger, G.G.; Hensley, L.E.; Basler, C.F. Zaire Ebola virus entry into human dendritic cells is insensitive to cathepsin L inhibition (2010), Cell. Microbiol., 12, 148-157.
[Klose 2010] Klose, A.; Wilbrand-Hennes, A.; Brinckmann, J.; Hunzelmann, N. Alternate trafficking of cathepsin L in dermal fibroblasts induced by UVA radiation (2010), Exp. Dermatol., 19, e117-e123.
[Zeeuwen 2010] Zeeuwen, P.L.; van Vlijmen-Willems, I.M.; Cheng, T.; Rodijk-Olthuis, D.; Hitomi, K.; Hara-Nishimura, I.; John, S.; Smyth, N.; Reinheckel, T.; Hendriks, W.J.; Schalkwijk, J. The cystatin M/E-cathepsin L balance is essential for tissue homeostasis in epidermis, hair follicles, and cornea (2010), FASEB J., 24, 3744-3755.
[Cardenas-Lopez 2009] Cardenas-Lopez, J.; Haard, N. Identification of a cysteine proteinase from Jumbo squid (Dosidicus gigas) hepatopancreas as cathepsin L (2009), Food Chem., 112, 442-447.
[Konjar 2010] Konjar, S.; Sutton, V.R.; Hoves, S.; Repnik, U.; Yagita, H.; Reinheckel, T.; Peters, C.; Turk, V.; Turk, B.; Trapani, J.A.; Kopitar-Jerala, N. Human and mouse perforin are processed in part through cleavage by the lysosomal cysteine proteinase cathepsin L (2010), Immunology, 131, 257-267.
[Ceru 2010] Ceru, S.; Konjar, S.; Maher, K.; Repnik, U.; Krizaj, I.; Bencina, M.; Renko, M.; Nepveu, A.; Zerovnik, E.; Turk, B.; Kopitar-Jerala, N. Stefin B interacts with histones and cathepsin L in the nucleus (2010), J. Biol. Chem., 285, 10078-10086.
[Puchi 2010] Puchi, M.; Garcia-Huidobro, J.; Cordova, C.; Aguilar, R.; Dufey, E.; Imschenetzky, M.; Bustos, P.; Morin, V. A new nuclear protease with cathepsin L properties is present in Hela and Caco-2 cells (2010), J. Cell. Biochem., 111, 1099-1106.
[Shenoy 2009] Shenoy, R.T.; Chowdhury, S.F.; Kumar, S.; Joseph, L.; Purisima, E.O.; Sivaraman, J. A combined crystallographic and molecular dynamics study of cathepsin L retrobinding inhibitors (2009), J. Med. Chem., 52, 6335-6346.
[Hu 2010] Hu, Y.; Morioka, K.; Itoh, Y. Participation of cysteine protease cathepsin L in the gel disintegration of red bulleye (Priacanthus macracanthus) surimi gel paste (2010), J. Sci. Food Agric., 90, 370-375.
[Lankelma 2010] Lankelma, J.M.; Voorend, D.M.; Barwari, T.; Koetsveld, J.; Van der Spek, A.H.; De Porto, A.P.; Van Rooijen, G.; Van Noorden, C.J. Cathepsin L, target in cancer treatment? (2010), Life Sci., 86, 225-233.
[Shah 2010] Shah, P.P.; Wang, T.; Kaletsky, R.L.; Myers, M.; Puvis, J.E.; Jing, H.; Huryn, D.M.; Greenbaum, D.C.; Smith, A.B.; Bates, P.; Diamond, S.L. A small molecule oxocarbazate inhibitor of human cathepsin L blocks SARS and Ebola pseudotype virus infection into HEK 293T cells (2010), Mol. Pharmacol., 78, 319-324.
[Rodrigues 2010] Rodrigues, A.C.; Garcia, H.A.; Ortiz, P.A.; Cortez, A.P.; Martinkovic, F.; Paiva, F.; Batista, J.S.; Minervino, A.H.; Campaner, M.; Pral, E.M.; Alfieri, S.C.; Teixeira, M.M. Cysteine proteases of Trypanosoma (Megatrypanum) theileri: Cathepsin L-like gene sequences as targets for phylogenetic analysis, genotyping diagnosis (2010), Parasitol. Int., 59, 318-325.
[Beinfeld 2009] Beinfeld, M.C.; Funkelstein, L.; Foulon, T.; Cadel, S.; Kitagawa, K.; Toneff, T.; Reinheckel, T.; Peters, C.; Hook, V. Cathepsin L plays a major role in cholecystokinin production in mouse brain cortex and in pituitary AtT-20 cells: protease gene knockout and inhibitor studies (2009), Peptides, 30, 1882-1891.
[Yoshii 2009] Yoshii, H.; Kamiyama, H.; Minematsu, K.; Goto, K.; Mizota, T.; Oishi, K.; Katunuma, N.; Yamamoto, N.; Kubo, Y. Cathepsin L is required for ecotropic murine leukemia virus infection in NIH3T3 cells (2009), Virology, 394, 227-234.
[Savalas 2011] Savalas, L.R.; Gasnier, B.; Damme, M.; Luebke, T.; Wrocklage, C.; Debacker, C.; Jezegou, A.; Reinheckel, T.; Hasilik, A.; Saftig, P.; Schroeder, B. Disrupted in renal carcinoma 2 (DIRC2), a novel transporter of the lysosomal membrane, is proteolytically processed by cathepsin L (2011), Biochem. J., 439, 113-128.
[Hook 2012] Hook, V.; Funkelstein, L.; Wegrzyn, J.; Bark, S.; Kindy, M.; Hook, G. Cysteine cathepsins in the secretory vesicle produce active peptides: Cathepsin L generates peptide neurotransmitters and cathepsin B produces beta-amyloid of Alzheimers disease (2012), Biochim. Biophys. Acta, 1824, 89-104.
[Janoir 2007] Janoir, C.; Pechine, S.; Grosdidier, C.; Collignon, A. Cwp84, a surface-associated protein of Clostridium difficile, is a cysteine protease with degrading activity on extracellular matrix proteins (2007), J. Bacteriol., 189, 7174-7180.
[Torkar 2013] Torkar, A.; Lenarcic, B.; Lah, T.; Dive, V.; Devel, L. Identification of new peptide amides as selective cathepsin L inhibitors: the first step towards selective irreversible inhibitors? (2013), Bioorg. Med. Chem. Lett., 23, 2968-2973.
[Lee 2012] Lee, A.R.; Bak, H.J.; Kim, N.Y.; Kim, M.S.; Go, H.J.; Han, J.W.; Ahn, S.J.; Park, N.G.; Chung, J.K.; Lee, H.H. Cloning, heterologous expression, and enzymatic characterization of cathepsin L from starfish (Asterina pectinifera) (2012), Biosci. Biotechnol. Biochem., 76, 2342-2346.
[Ramalho 2014] Ramalho, S.D.; De Sousa, L.R.; Nebo, L.; Maganhi, S.H.; Caracelli, I.; Zukerman-Schpector, J.; Lima, M.I.; Alves, M.F.; Da Silva, M.F.; Fernandes, J.B.; Vieira, P.C. Triterpenoids as novel natural inhibitors of human cathepsin L (2014), Chem. Biodivers., 11, 1354-1363.
[Pietra 2014] Pietra, D.; Borghini, A.; Ricci, C.; Bianucci, A.M. Enzyme kinetics studies on 29-kDa human liver cathepsin L (2014), Chem. Biol. Drug Des., 84, 648-658.
[Zhong 2012] Zhong, C.; Cai, Q.; Liu, G.; Sun, L.; Hara, K.; Su, W.; Cao, M. Purification and characterisation of cathepsin L from the skeletal muscle of blue scad (Decapterus maruadsi) and comparison of its role with myofibril-bound serine proteinase in the degradation of myofibrillar proteins (2012), Food Chem., 133, 1560-1568.
[Steverding 2012] Steverding, D.; Sexton, D.W.; Wang, X.; Gehrke, S.S.; Wagner, G.K.; Caffrey, C.R. Trypanosoma brucei: chemical evidence that cathepsin L is essential for survival and a relevant drug target (2012), Int. J. Parasitol., 42, 481-488.
[Waniek 2012] Waniek, P.; Pacheco Costa, J.; Jansen, A.; Costa, J.; Araujo, C. Cathepsin L of Triatoma brasiliensis (Reduviidae, Triatominae): Sequence characterization, expression pattern and zymography (2012), J. Insect Physiol., 58, 178-187.
[Wang 2013] Wang, Y.R.; Qin, S.; Han, R.; Wu, J.C.; Liang, Z.Q.; Qin, Z.H.; Wang, Y. Cathepsin L plays a role in quinolinic acid-induced NF-?b activation and excitotoxicity in rat striatal neurons (2013), PLoS ONE, 8, e75702.
[Shivanna 2014] Shivanna, V.; Kim, Y.; Chang, K.O. Endosomal acidification and cathepsin L activity is required for calicivirus replication (2014), Virology, 464-465, 287-295.
[Tamhane 2016] Tamhane, T.; Lllukkumbura, R.; Lu, S.; Maelandsmo, G.M.; Haugen, M.H.; Brix, K. Nuclear cathepsin L activity is required for cell cycle progression of colorectal carcinoma cells (2016), Biochimie, 122, 208-218 .
[Dana 2019] Dana, D.; Garcia, J.; Bhuiyan, A.I.; Rathod, P.; Joo, L.; Novoa, D.A.; Paroly, S.; Fath, K.R.; Chang, E.J.; Pathak, S.K. Cell penetrable, clickable and tagless activity-based probe of human cathepsin L (2019), Bioorg. Chem., 85, 505-514 .
[Parker 2015] Parker, E.N.; Song, J.; Kishore Kumar, G.D.; Odutola, S.O.; Chavarria, G.E.; Charlton-Sevcik, A.K.; Strecker, T.E.; Barnes, A.L.; Sudhan, D.R.; Wittenborn, T.R.; Siemann, D.W.; Horsman, M.R.; Chaplin, D.J.; Trawick, M.L.; Pinney, K.G. Synthesis and biochemical evaluation of benzoylbenzophenone thiosemicarbazone analogues as potent and selective inhibitors of cathepsin L (2015), Bioorg. Med. Chem., 23, 6974-6992 .
[Luo 2019] Luo, H.; Tie, L.; Cao, M.; Hunter, A.K.; Pabst, T.M.; Du, J.; Field, R.; Li, Y.; Wang, W.K. Cathepsin L causes proteolytic cleavage of chinese-hamster-ovary cell expressed proteins during processing and storage identification, characterization, and mitigation (2019), Biotechnol. Prog., 35, e2732 .
[Jefferson 2016] Jefferson, T.; McShan, D.; Warfield, J.; Ogungbe, I.V. Screening and identification of inhibitors of Trypanosoma brucei cathepsin L with antitrypanosomal activity (2016), Chem. Biol. Drug Des., 87, 154-158 .
[Shen 2015] Shen, J.D.; Cai, Q.F.; Yan, L.J.; Du, C.H.; Liu, G.M.; Su, W.J.; Ke, C.; Cao, M.J. Cathepsin L is an immune-related protein in Pacific abalone (Haliotis discus hannai) - purification and characterization (2015), Fish Shellfish Immunol., 47, 986-995 .
[Yang 2017] Yang, C.; Lin, X.W.; Xu, W.H. Cathepsin L participates in the remodeling of the midgut through dissociation of midgut cells and activation of apoptosis via caspase-1 (2017), Insect Biochem. Mol. Biol., 82, 21-30 .
[Ma 2019] Ma, C.; Liang, K.; Tang, L.; He, S.; Liu, X.; He, M.; Li, Y. Identification and characteristics of a cathepsin L-like cysteine protease from Clonorchis sinensis (2019), Parasitol. Res., 118, 829-835 .
[BRENDA reference 755110] BRENDA reference 755110 
[Leon-Janampa 2019] Leon-Janampa, N.; Liendo, R.; Gilman, R.H.; Padilla, C.; Garcia, H.H.; Gonzales, A.; Sheen, P.; Pajuelo, M.J.; Zimic, M.; Zimic, M. Characterization of a novel cathepsin L-like protease from Taenia solium metacestodes for the immunodiagnosis of porcine cysticercosis (2019), Vet. Parasitol., 267, 9-16 .